Reaction: 1-aminocyclopropanecarboxylic acid zwitterion (CHEBI:58360) + water (CHEBI:15377) => 2-oxobutanoate (CHEBI:16763) + ammonium (CHEBI:28938)

Catalytic residues:
- Tyr269 (Tyr269 in PDB 1f2d chain A, CATH 3.40.50.1100): covalently attached, electrostatic stabiliser, nucleofuge, nucleophile
- Tyr295 (Tyr295 in PDB 1f2d chain A, CATH 3.40.50.1100): electrostatic stabiliser, proton acceptor, proton donor
- Lys51 (Lys51 in PDB 1f2d chain A): covalently attached, electron pair acceptor, electron pair donor, nucleofuge, nucleophile, proton acceptor, proton donor

Mechanism proposal 1 (rating 3 of 3): The substrate ACC reacts with the PLP cofactor and with the enzyme ACC deaminase to first produce an internal aldimine between the PLP and the Lys residue of the protein. This is followed by an aminyl intermediate which produces the external aldimine. This is followed by nucleophilic attack by a basic residue on the pro-S beta-carbon of ACC. Ring opening is initiated, aided by a nearby second basic residue located on the protein which removes a proton from the pro-R beta-carbon. This results in the formation of a quinonoid. The quinonoid undergoes electronic rearrangement to form another quinonoid. This is followed by deprotonation of a nearby residue regaining its nucleophilic capacity (basic activity) on the protein backbone. This eventually produces an aminocrotonate and a quinoid. These products reversibly undergo hydrolysis to form α-ketobutyrate and ammonium, regenerating the internal aldimine.
Step 1. The substrate initiates a nucleophilic attack on the covalently bound PLP-Lys Schiff base.
Step 2. Lys51 is eliminated from the PLP-cofactor to form the PLP-substrate Schiff base intermediate.
Step 3. Tyr269 initiates a nucleophilic attack on the propane ring of the intermediate.
Step 4. Tyr295 abstracts a proton from the intermediate, eliminating the Tyr269.
Step 5. The PLP cofactor undergoes rearrangement to abstract a proton from Tyr295.
Step 6. Lys51 initiates the nucleophilic attack that is the first step in the transaldimination reaction to release the product.
Step 7. In the final step of the transaldimination reaction, the PLP-Lys cofactor is regenerated and the enzyme's final product released.
Step 8. The enzyme product undergoes hydrolysis to produce the final products. It is likely that this process occurs outside the active site.
Step 9. Final step of the external hydrolysis of the product.
Chemical components: bimolecular nucleophilic addition, enzyme-substrate complex formation, native state of cofactor regenerated, bimolecular elimination, native state of enzyme regenerated, overall product formed, enzyme-substrate complex cleavage, unimolecular elimination by the conjugate base, decyclisation, overall reactant used, schiff base formed, reaction occurs outside the enzyme, proton transfer, intramolecular elimination
References: (PMID:15491139); (PMID:16524684); (PMID:12882962)

Mechanism proposal 2 (rating 1 of 3): The substrate ACC reacts with the PLP cofactor and with the enzyme ACC deaminase to first produce an internal aldimine between the PLP and the Lys residue of the protein. This is followed by an aminyl intermediate which produces the external aldimine. Then there is an initial direct beta-proton abstraction, performed by a basic residue on the protein leading to a quinonoid. The quinonoid undergoes electronic rearrangement to form another quinonoid. This is followed by deprotonation of a nearby residue regaining its nucleophilic capacity (basic activity) on the protein backbone. This eventually produces an aminocrotonate and a quinoid. These products reversibly undergo hydrolysis to form alpha-ketobutyrate and ammonium, regenerating the internal aldimine.
Step 1. The substrate initiates a nucleophilic attack on the covalently bound PLP-Lys Schiff base.
Step 2. Lys51 is eliminated from the PLP-cofactor to form the PLP-substrate Schiff base intermediate.
Step 3. Tyr295 abstracts a proton from the intermediate. The PLP cofactor acts as an electron sink to stabilise the reactive intermediate formed.
Step 4. The intermediate undergoes double bond rearrangement that results in the terminal ene group bring reduced.
Step 5. Lys51 initiates the nucleophilic attack that is the first step in the transaldimination reaction to release the product.
Step 6. In the final step of the transaldimination reaction, the PLP-Lys cofactor is regenerated and the enzyme's final product released.
Step 7. The enzyme product undergoes hydrolysis to produce the final products. It is likely that this process occurs outside the active site.
Step 8. Final step of the external hydrolysis of the product.
Chemical components: bimolecular nucleophilic addition, enzyme-substrate complex formation, native state of cofactor regenerated, native state of enzyme regenerated, overall product formed, enzyme-substrate complex cleavage, unimolecular elimination by the conjugate base, decyclisation, schiff base formed, reaction occurs outside the enzyme, proton transfer, intramolecular elimination
References: (PMID:16524684); (PMID:12882962)

The enzyme is 1-aminocyclopropane-1-carboxylate deaminase (EC 3.5.99.7), M-CSA entry 545. Reference protein:  (Q7M523) of Williopsis saturnus (Yeast) (Cyberlindnera saturnus).
1-aminocyclopropane-1-carboxylate (ACC) deaminase is a pyridoxal phosphate-dependent enzyme which catalyses a cyclopropane ring-opening reaction, the irreversible conversion of ACC to ammonia and alpha-ketobutyrate. In plants, the latter is a precursor of the ripening hormone ethylene. Some plant growth-promoting rhizobacteria can produce 1-aminocyclopropane-1-carboxylate deaminase to enhance plant growth. ACC deaminase is unique amongst PLP-dependent enzymes, since the ring cleavage catalysed by ACC deaminase cannot proceed through an α-carbanionic intermediate due to the lack of an abstractable alpha-hydrogen atom from the substrate ACC.
